L-histidine biosynthesis in Chlorobium phaeobacteroides (strain DSM 266 / SMG 266 / 2430)

Class: Amino-acid biosynthesis

Sub-pathway: L-histidine from 5-phospho-alpha-D-ribose 1-diphosphate
Step 1 of 9: ATP phosphoribosyltransferase, gene hisG (Cpha266_2357), UniProt A1BIW8, EC 2.4.2.17
  1-(5-phospho-beta-D-ribosyl)-ATP + diphosphate = 5-phospho-alpha-D-ribose 1-diphosphate + ATP [RHEA:18473]
  Cofactors: Mg(2+)
  Regulation: Feedback inhibited by histidine.
  Location: Cytoplasm
  Evidence for the pathway: by sequence model
Step 3 of 9: Phosphoribosyl-AMP cyclohydrolase, gene hisI (Cpha266_0479), UniProt A1BDQ9, EC 3.5.4.19
  1-(5-phospho-beta-D-ribosyl)-5'-AMP + H2O = 1-(5-phospho-beta-D-ribosyl)-5-[(5-phospho-beta-D-ribosylamino)methylideneamino]imidazole-4-carboxamide [RHEA:20049]
  Cofactors: Mg(2+), Zn(2+)
  Location: Cytoplasm
  Evidence for the pathway: by sequence model
Step 4 of 9: 1-(5-phosphoribosyl)-5-[(5-phosphoribosylamino)methylideneamino] imidazole-4-carboxamide isomerase, gene hisA (Cpha266_0492), UniProt A1BDS2, EC 5.3.1.16
  1-(5-phospho-beta-D-ribosyl)-5-[(5-phospho-beta-D-ribosylamino)methylideneamino]imidazole-4-carboxamide = 5-[(5-phospho-1-deoxy-D-ribulos-1-ylimino)methylamino]-1-(5-phospho-beta-D-ribosyl)imidazole-4-carboxamide [RHEA:15469]
  Location: Cytoplasm
  Evidence for the pathway: by sequence model
Step 5 of 9: Imidazole glycerol phosphate synthase subunit HisF, gene hisF (Cpha266_1907), UniProt A1BHP6, EC 4.3.2.10
  5-[(5-phospho-1-deoxy-D-ribulos-1-ylimino)methylamino]-1-(5-phospho-beta-D-ribosyl)imidazole-4-carboxamide + L-glutamine = D-erythro-1-(imidazol-4-yl)glycerol 3-phosphate + 5-amino-1-(5-phospho-beta-D-ribosyl)imidazole-4-carboxamide + L-glutamate + H(+) [RHEA:24793]
  Location: Cytoplasm
  Function: IGPS catalyzes the conversion of PRFAR and glutamine to IGP, AICAR and glutamate. The HisF subunit catalyzes the cyclization activity that produces IGP and AICAR from PRFAR using the ammonia provided by the HisH subunit.
  Evidence for the pathway: by sequence model
Step 6 of 9: Imidazoleglycerol-phosphate dehydratase, gene hisB (Cpha266_0929), UniProt A1BF00, EC 4.2.1.19
  D-erythro-1-(imidazol-4-yl)glycerol 3-phosphate = 3-(imidazol-4-yl)-2-oxopropyl phosphate + H2O [RHEA:11040]
  Location: Cytoplasm
  Evidence for the pathway: by sequence model
Step 7 of 9: Histidinol-phosphate aminotransferase, gene hisC (Cpha266_1412), UniProt A1BGB4, EC 2.6.1.9
  L-histidinol phosphate + 2-oxoglutarate = 3-(imidazol-4-yl)-2-oxopropyl phosphate + L-glutamate [RHEA:23744]
  Cofactors: pyridoxal 5'-phosphate
  Evidence for the pathway: by sequence model
